# (1R,6R)-1,4,5,5a,6,9-Hexahydrophenazine-1,6-dicarboxylate
KEGG compound C21408

Properties:
  Formula: C14H14N2O4
  Exact mass: 274.0954
  Mol weight: 274.27

Reactions:
  (1R,6R)-1,4,5,5a,6,9-Hexahydrophenazine-1,6-dicarboxylate + Oxygen <=> (1R,10aS)-1,4,10,10a-Tetrahydrophenazine-1,6-dicarboxylate + Hydrogen peroxide (R11489, EC 1.10.3.16)
  2 (1R,6S)-6-Amino-5-oxocyclohex-2-ene-1-carboxylate <=> (1R,6R)-1,4,5,5a,6,9-Hexahydrophenazine-1,6-dicarboxylate + 2 H2O (R11493)
  (1R,5aS,6R)-4a-Hydroxy-1,4,4a,5,5a,6,9,10a-octahydrophenazine-1,6-dicarboxylate <=> (1R,6R)-1,4,5,5a,6,9-Hexahydrophenazine-1,6-dicarboxylate + H2O (R11569)
  (1R,6R)-1,4,5,5a,6,9-Hexahydrophenazine-1,6-dicarboxylate + Oxygen <=> (1R,10aS)-1,4,10,10a-Tetrahydrophenazine-1-carboxylate + Hydrogen peroxide + CO2 (R11570)

Pathways:
  Phenazine biosynthesis (map00405)
  Metabolic pathways (map01100)
  Biosynthesis of secondary metabolites (map01110)

Modules:
  Pyocyanine biosynthesis, chorismate => pyocyanine (M00835)

Cross-references:
  PubChem: 328082951
